Nucleotide Metabolism in Geobacter sulfurreducens PCA
Subsystem of Published model iJS747, a genome-scale metabolic model of Geobacter sulfurreducens PCA. It holds 2 reactions and 2 genes.
The model file names no subsystems; reactions are grouped by the subsystem or pathway that their identifiers have in BiGG, VMH, KEGG or MetaCyc, so a group may be only a fragment of its pathway.

- amp + pppi ⇌ adp + ppi in the cytoplasm. adenylate kinase (Inorganic triphosphate) (EC 2.7.4.3), encoded by GSU2836.
- atp + nh4 + utp → adp + ctp + 2 h + pi in the cytoplasm. CTP synthase (NH3) (EC 6.3.4.2), encoded by GSU1895.

Genes: GSU2836, GSU1895